MNXR187961: 8-dimethylallylnaringenin 2'-hydroxylase

Reaction: leachianone G (MNXM2250) + Flavin (MNXM729101) + H2O (WATER) = Reduced flavin (MNXM728242) + sophoraflavanone B (MNXM732931) + O2 (MNXM735438)
Not balanced or not checked.
EC numbers: 1.14.14.142 (8-dimethylallylnaringenin 2'-hydroxylase)

The same reaction in each source database:
- ModelSEED rxn48374: O2 + Flavaprenin + Reduced flavin = H2O + H+ + Flavin + Leachianone G
